(+)-(1R,4R)-limonene-1,2- epoxide (cpd22573) in ModelSEED biochemistry

formula C10H16O, charge 0, mass 152.0; SMILES C=C(C)[C@@H]1CC[C@@]2(C)O[C@H]2C1; InChIKey CCEFMUBVSUDRLG-KXUCPTDWSA-N

MetaCyc CPD-10140

Formed in:
- NADPH + O2 + H+ + (+)-Limonene => H2O + NADP + (+)-(1R,4R)-limonene-1,2- epoxide (rxn37414, EC 1.14.13.107)
- NADH + O2 + H+ + (+)-Limonene => H2O + NAD + (+)-(1R,4R)-limonene-1,2- epoxide (rxn37415, EC 1.14.13.107)